Apoptosis
Key event 1262, AOP-Wiki

Level of organisation: Cellular
Cell type: cell
Organ: organ
Component: process apoptotic process (GO:0006915), action increased
Upstream events: Increase, Mitochondrial dysfunction; Activation, HIF-1; Increased, DNA Damage-Repair; Increase, Cell cycle disruption; Histone deacetylase inhibition; Unfolded Protein Response; Increase, DNA strand breaks; Activation, AhR; Activation of Tumor Protein 53; Non-coding RNA expression profile alteration; Decrease, GLI1/2 target gene expression; Decrease, Sonic Hedgehog second messenger production; Increase, intracellular calcium; Increase, Reactive oxygen species; Increase, Oxidative Stress; Decreased, ERαβ heterodimers; increased, Bax expression; Elevated mitochondrial ROS and dysfunction; Release, Cytokine
Downstream events: Reproductive failure; Spermatocyte depletion; Activation, Stellate cell; Liver Injury; Decrease, Sperm count; Increased, tumor growth; decline, neural progenitor cells; Emphysema; Decrease, facial prominence outgrowth; N/A, Neurodegeneration; Aberrant, synaptic formation and plasticity; Disruption, neurotransmitter release; Neuroinflammation; Reduction, 17beta-estradiol synthesis by ovarian granulosa cells; Decreased, size of the ovarian reserve; Reduced fertility / fecundity; Increase, Liver fibrosis; Liver Cancer
Taxa (evidence): Homo sapiens (high), Mus musculus (high), Rattus norvegicus (high), Caenorhabditis elegans (high)
Life stages: Not Otherwise Specified (high)
Sex: Unspecific (high)

Part of:
- AOP from chemical insult to cell death (AOP 205, as adverse outcome)
- NADPH oxidase and P38 MAPK activation leading to reproductive failure in Caenorhabditis elegans (AOP 207, as key event)
- Histone deacetylase inhibition leading to testicular atrophy (AOP 212, as key event)
- Inhibition of N-linked glycosylation leads to liver injury (AOP 285, as key event)
- Alkylation of DNA leading to decreased sperm count (AOP 322, as key event)
- AOP for thyroid disorder caused by triphenyl phosphate via TRβ activation (AOP 393, as key event)
- Aryl hydrocarbon receptor activation leading to impaired lung function through P53 toxicity pathway (AOP 419, as key event)
- Activation of the AhR leading to metastatic breast cancer (AOP 439, as key event)
- Ionizing radiation-induced DNA damage leads to microcephaly via apoptosis and premature cell differentiation (AOP 441, as key event)
- Adverse outcome pathway of PM-induced respiratory toxicity (AOP 452, as key event)
- Antagonism of Smoothened receptor leading to orofacial clefting (AOP 460, as key event)
- Adverse Outcome Pathways diagram related to PBDEs associated male reproductive toxicity (AOP 476, as key event)
- Decrease, GLI1/2 target gene expression leads to orofacial clefting (AOP 491, as key event)
- Activation of MEK-ERK1/2 leads to deficits in learning and cognition via ROS and apoptosis (AOP 500, as key event)
- Decrease, cholesterol synthesis leads to orofacial clefting (AOP 502, as key event)
- Binding and activation of GPER leading to learning and memory impairments (AOP 535, as key event)
- Oxidative Stress in the Fish Ovary Leads to Reproductive Impairment via Reduced Vitellogenin Production (AOP 540, as key event)
- Aryl hydrocarbon Receptor (AHR) activation causes Premature Ovarian Insufficiency via Bax mediated apoptosis (AOP 563, as key event)
- Emerging OPFRS reproductive outcome pathway (AOP 595, as key event)
- organic UV filter and its Photoproducts reproductive toxicity pathways (AOP 616, as key event)
- Co-exposure to microplastics and cadmium leading to progression from NAFLD to liver tumorigenesis (AOP 638, as key event)

How it works:
Apoptosis, the process of programmed cell death, is characterized by distinct morphology with DNA fragmentation and energy dependency [Elmore, 2007]. Apoptosis, also called “physiological cell death”, is involved in cell turnover, physiological involution, and atrophy of various tissues and organs [Kerr et al., 1972]. The formation of apoptotic bodies involves marked condensation of both nucleus and cytoplasm, nuclear fragmentation, and separation of protuberances [Kerr et al., 1972]. Apoptosis is characterized by DNA ladder and chromatin condensation. Several stimuli such as hypoxia, nucleotides deprivation, chemotherapeutical drugs, DNA damage, and mitotic spindle damage induce p53 activation, leading to p21 activation and cell cycle arrest [Pucci et al., 2000]. The SAHA or TSA treatment on neonatal human dermal fibroblasts (NHDFs) for 24 or 72 hrs inhibited proliferation of the NHDF cells [Glaser et al., 2003]. Considering that the acetylation of histone H4 was increased by the treatment of SAHA for 4 hrs, histone deacetylase inhibition may be involved in the inhibition of the cell proliferation [Glaser et al., 2003]. The impaired proliferation was observed in HDAC1-/- ES cells, which was rescued with the reintroduction of HDAC1 [Zupkovitz et al., 2010]. An AOP focuses existes on p21 pathway leading to apoptosis, however, alternative pathways such as NF-kappaB signaling pathways may be involved in the apoptosis of spermatocytes [Wang et al., 2017].
Apoptosis is defined as a programmed cell death. A decrease in apoptosis or a resistance to cell death is noted is described as a hallmark of cancer by Hanahan et al. It is widely admitted as an essential step in tumor proliferation (Adams, Lowe). Apoptosis occurs after activation of a number of intrinsic and extrinsic signals which activate the protease caspase system which in turn activates the destruction of the cell.
In mammals, the foetal ovary produces hundreds of thousands of oocytes. But most of them die before birth due to apoptosis (Kaur, S., & Kurokawa, M., 2023). The apoptotic process has a specific pattern at different stages: in foetal ovaries, the majority of apoptotic activity was found in germ cells, whereas in adult quiescent cortical follicles, apoptosis occurred from both granulosa and oocyte cells. The oocyte has been shown to be the one that triggers the apoptotic process and causes follicular atresia (Jin, X., et al. (2011). In humans, the primordial follicles' ovarian endowment is formed throughout foetal development. Apoptotic cell death, which is carried out with the assistance of multiple players and routes conserved from worms to humans, depletes this endowment by at least two-thirds prior to birth. As of right now, apoptosis has been linked to atresia, oocyte loss/selection, folliculogenesis, and oogenesis (Hussein MR, 2005)
The Bcl-2 is a protein family suppressing apoptosis by binding and inhibiting two proapoptotic proteins (Bax and Bak) and transferring them to the mitochondrial outer membrane. In the absence of inhibition by Bcl2, Bax and Bak destroy the mitochondrial membrane and releases proapoptotic signaling proteins, such as cytochrome c which activated the caspase system. An increased expression of these antiapoptotic proteins (Bcl-2, Bcl-xL) occurs in cancer (Hanahan, Adams, Lowe). Several others pathways such as the loss of TP53 tumor suppressor function, or the increase of survival signals (Igf1/2), or decrease of proapoptotic factors (Bax, Bim, Puma) can also increase tumor growth (Hanahan, Juntilla).
In breast cancer a decrease in apoptosis and a resistance to cell death has been described thoroughly, especially using a dysregulation of the Bcl2 system or TP53 (Parton, Williams, Shahbandi).

How it is measured or detected:
Apoptosis is characterized by many morphological and biochemical changes such as homogenous condensation of chromatin to one side or the periphery of the nuclei, membrane blebbing and formation of apoptotic bodies with fragmented nuclei, DNA fragmentation, enzymatic activation of pro-caspases, or phosphatidylserine translocation that can be measured using electron and cytochemical optical microscopy, proteomic and genomic methods, and spectroscopic techniques [Archana et al., 2013; Martinez et al., 2010; Taatjes et al., 2008; Yasuhara et al., 2003].
・DNA fragmentation can be quantified with comet assay using electrophoresis, where the tail length, head size, tail intensity, and head intensity of the comet are measured [Yasuhara et al., 2003].
・The apoptosis is detected with the expression alteration of procaspases 7 and 3 by Western blotting using antibodies [Parajuli et al., 2014].
・The apoptosis is measured with down-regulation of anti-apoptotic gene baculoviral inhibitor of apoptosis protein repeat containing 2 (BIRC2, or cIAP1) [Parajuli et al., 2014].
・Apoptotic nucleosomes are detected using Cell Death Detection ELISA kit, which was calculated as absorbance subtraction at 405 nm and 490 nm [Parajuli et al., 2014].
・Cleavage of PARP is detected with Western blotting [Parajuli et al., 2014].
・Caspase-3 and caspase-9 activity is measured with the enzyme-catalyzed release of p-nitroanilide (pNA) and quantified at 405 nm [Wu et al., 2016].
・Apoptosis is measured with Annexin V-FITC probes, and the relative percentage of Annexin V-FITC-positive/PI-negative cells is analyzed by flow cytometry [Wu et al., 2016].
・Apoptosis is detected with the Terminal dUTP Nick End-Labeling (TUNEL) method to assay the endonuclease cleavage products by enzymatically end-labeling the DNA strand breaks [Kressel and Groscurth, 1994].
・For the detection of apoptosis, the testes are fixed in neutral buffered formalin and embedded in paraffin. Germ cell death is visualized in testis sections by Terminal dUTP Nick End-Labeling (TUNEL) staining method [Wade et al., 2008]. The incidence of TUNEL-positive cells is expressed as the number of positive cells per tubule examined for one entire testis section per animal [Wade et al., 2008]

Taxonomic applicability:
・Apoptosis is induced in human prostate cancer cell lines (Homo sapiens) [Parajuli et al., 2014].
・Apoptosis occurs in B6C3F1 mouse (Mus musculus) [Elmore, 2007].
・Apoptosis occurs in Sprague-Dawley rat (Rattus norvegicus) [Elmore, 2007].
・Apoptosis occurs in the nematode (Caenorhabditis elegans) [Elmore, 2007].
- Apoptosis occurs in breast cancer cells, human and mouse (Parton)
- Apoptosis applicable to fishes, hence be used to study as models (dos Santos, N. M., et al. (2008).
- Apoptosis in humans and baboon ovaries (Kugu, K., et al. (1998)
- Apoptosis in amphibians during metamorphosis (Ishizuya-Oka, A., et al. (2010).
- Apoptosis in Drosophila melanogaster (Steller, H. (2008)
- Apoptosis is a highly conserved and essential process across a broad taxonomic range, from unicellular eukaryotes to complex multicellular animals, it is also evident in metazoans (Suraweera, C. D., et al. (2022).
-
Sex Applicability:
Both sexes. Apoptosis occurs in male and female systems (e.g., oocyte and sperm cell turnover).
-
Life Stage Applicability:
All stages. Especially critical during embryonic development and in maintaining adult tissue homeostasis.

References:
Archana, M. et al. (2013), "Various methods available for detection of apoptotic cells", Indian J Cancer 50:274-283
Elmore, S. (2007), "Apoptosis: a review of programmed cell death", Toxicol Pathol 35:495-516
Glaser, K.B. et al. (2003), "Gene expression profiling of multiple histone deacetylase (HDAC) inhibitors: defining a common gene set produced by HDAC inhibition in T24 and MDA carcinoma cell lines", Mol Cancer Ther 2:151-163
Kerr, J.F.R. et al. (1972), "Apoptosis: a basic biological phenomenon with wide-ranging implications in tissue kinetics", Br J Cancer 26:239-257
Kressel, M. and Groscurth, P. (1994), "Distinction of apoptotic and necrotic cell death by in situ labelling of fragmented DNA", Cell Tissue Res 278:549-556
Martinez, M.M. et al. (2010), "Detection of apoptosis: A review of conventioinal and novel techniques", Anal Methods 2:996-1004
Parajuli, K.R. et al. (2014), "Methoxyacetic acid suppresses prostate cancer cell growth by inducing growth arrest and apoptosis", Am J Clin Exp Urol 2:300-313
Pucci, B. et al. (2000), "Cell cycle and apoptosis", Neoplasia 2:291-299
Taatjes, D.J. et al. (2008), "Morphological and cytochemical determination of cell death by apoptosis", Histochem Cell Biol 129:33-43
Wade, M.G. et al. (2008), "Methoxyacetic acid-induced spermatocyte death is associated with histone hyperacetylation in rats", Biol Reprod 78:822-831
Wang, C. et al. (2017), "CD147 regulates extrinsic apoptosis in spermatocytes by modulating NFkB signaling pathways", Oncotarget 8:3132-3143
Wu, R. et al. (2016), "microRNA-497 induces apoptosis and suppressed proliferation via the Bcl-2/Bax-caspase9-caspase 3 pathway and cyclin D2 protein in HUVECs", PLoS One 11:e0167052
Yasuhara, S. et al. (2003), "Comparison of comet assay, electron microscopy, and flow cytometry for detection of apoptosis", J Histochem Cytochem 51:873-885
Zupkovitz, G. et al. (2010), "The cyclin-dependent kinase inhibitor p21 is a crucial target for histone deacetylase 1 as a regulator of cellular proliferation", Mol Cell Biol 30:1171-1181
Hanahan D, Weinberg RA. Hallmarks of cancer: the next generation. Cell. 2011 Mar 4;144(5):646-74. doi: 10.1016/j.cell.2011.02.013. PMID: 21376230
Adams JM, Cory S. The Bcl-2 apoptotic switch in cancer development and therapy. Oncogene. 2007 Feb 26;26(9):1324-37. doi: 10.1038/sj.onc.1210220. PMID: 17322918; PMCID: PMC2930981.
Lowe, S., Cepero, E. & Evan, G. Intrinsic tumour suppression. Nature 432, 307–315 (2004). https://doi.org/10.1038/nature03098
Parton M, Dowsett M, Smith I. Studies of apoptosis in breast cancer. BMJ. 2001 Jun 23;322(7301):1528-32. doi: 10.1136/bmj.322.7301.1528. PMID: 11420276; PMCID: PMC1120573.
Junttila MR, Evan GI. p53--a Jack of all trades but master of none. Nat Rev Cancer. 2009 Nov;9(11):821-9. doi: 10.1038/nrc2728. Epub 2009 Sep 24. PMID: 19776747.
Williams MM, Cook RS. Bcl-2 family proteins in breast development and cancer: could Mcl-1 targeting overcome therapeutic resistance? Oncotarget. 2015 Feb 28;6(6):3519-30. doi: 10.18632/oncotarget.2792. PMID: 25784482; PMCID: PMC4414133.
Shahbandi A, Nguyen HD, Jackson JG. TP53 Mutations and Outcomes in Breast Cancer: Reading beyond the Headlines. Trends Cancer. 2020 Feb;6(2):98-110. doi: 10.1016/j.trecan.2020.01.007. Epub 2020 Feb 5. PMID: 32061310; PMCID: PMC7931175.
Hanahan D, Weinberg RA. Hallmarks of cancer: the next generation. Cell. 2011 Mar 4;144(5):646-74. doi: 10.1016/j.cell.2011.02.013. PMID: 21376230
Adams JM, Cory S. The Bcl-2 apoptotic switch in cancer development and therapy. Oncogene. 2007 Feb 26;26(9):1324-37. doi: 10.1038/sj.onc.1210220. PMID: 17322918; PMCID: PMC2930981.
Lowe, S., Cepero, E. & Evan, G. Intrinsic tumour suppression. Nature 432, 307–315 (2004). https://doi.org/10.1038/nature03098
Parton M, Dowsett M, Smith I. Studies of apoptosis in breast cancer. BMJ. 2001 Jun 23;322(7301):1528-32. doi: 10.1136/bmj.322.7301.1528. PMID: 11420276; PMCID: PMC1120573.
Junttila MR, Evan GI. p53--a Jack of all trades but master of none. Nat Rev Cancer. 2009 Nov;9(11):821-9. doi: 10.1038/nrc2728. Epub 2009 Sep 24. PMID: 19776747.
Williams MM, Cook RS. Bcl-2 family proteins in breast development and cancer: could Mcl-1 targeting overcome therapeutic resistance? Oncotarget. 2015 Feb 28;6(6):3519-30. doi: 10.18632/oncotarget.2792. PMID: 25784482; PMCID: PMC4414133.
Shahbandi A, Nguyen HD, Jackson JG. TP53 Mutations and Outcomes in Breast Cancer: Reading beyond the Headlines. Trends Cancer. 2020 Feb;6(2):98-110. doi: 10.1016/j.trecan.2020.01.007. Epub 2020 Feb 5. PMID: 32061310; PMCID: PMC7931175.
Parton M, Dowsett M, Smith I. Studies of apoptosis in breast cancer. BMJ. 2001 Jun 23;322(7301):1528-32. doi: 10.1136/bmj.322.7301.1528. PMID: 11420276; PMCID: PMC1120573.
- Kaur S, Kurokawa M. Regulation of Oocyte Apoptosis: A View from Gene Knockout Mice. Int J Mol Sci. 2023;24(2).
- Jin X, Xiao LJ, Zhang XS, Liu YX. Apotosis in ovary. Front Biosci (Schol Ed). 2011;3(2):680-97.
- Hussein MR. Apoptosis in the ovary: molecular mechanisms. Hum Reprod Update. 2005;11(2):162-77.
- dos Santos NM, do Vale A, Reis MI, Silva MT. Fish and apoptosis: molecules and pathways. Curr Pharm Des. 2008;14(2):148-69.
- Kugu K, Ratts VS, Piquette GN, Tilly KI, Tao XJ, Martimbeau S, et al. Analysis of apoptosis and expression of bcl-2 gene family members in the human and baboon ovary. Cell Death Differ. 1998;5(1):67-76.
- Ishizuya-Oka A, Hasebe T, Shi YB. Apoptosis in amphibian organs during metamorphosis. Apoptosis. 2010;15(3):350-64.
- Steller H. Regulation of apoptosis in Drosophila. Cell Death & Differentiation. 2008;15(7):1132-8.
- Suraweera CD, Banjara S, Hinds MG, Kvansakul M. Metazoans and Intrinsic Apoptosis: An Evolutionary Analysis of the Bcl-2 Family. International Journal of Molecular Sciences. 2022;23(7):3691.